methyllycaconitine
organism not stated, Comparative Toxicogenomics Database, MeSH C054634

Methyllycaconitine results in decreased activity of protein:
- CHRNA7 (PMID 28082123)

Interactions in context:
- methyllycaconitine binds to and results in decreased activity of CHRNA3 protein (PMID 12604094)
- methyllycaconitine binds to and results in decreased activity of CHRNA7 protein (PMID 10945867, 11893908, 12511591)

Effects on cell and tissue processes:
- methyllycaconitine results in decreased cell population proliferation, in Endothelial Cells (PMID 19401144)
